Drug: Enoticumab (USAN/INN)
KEGG drug D10460

Properties
Type: Peptide Monoclonal antibody
Sequence: (Heavy chain) QVQLVESGGG VVQPGRSLRL SCAASGFTFS SYGMHWVRQA PGKGLEWVSF LWYDGTNKNY VESVKGRFTI SRDNSKNMLY LEMNSLRAED TAVYYCARDH DFRSGYEGWF DPWGQGTLVT VSSASTKGPS VFPLAPSSKS TSGGTAALGC LVKDYFPEPV TVSWNSGALT SGVHTFPAVL QSSGLYSLSS VVTVPSSSLG TQTYICNVNH KPSNTKVDKK VEPKSCDKTH TCPPCPAPEL LGGPSVFLFP PKPKDTLMIS RTPEVTCVVV DVSHEDPEVK FNWYVDGVEV HNAKTKPREE QYNSTYRVVS VLTVLHQDWL NGKEYKCKVS NKALPAPIEK TISKAKGQPR EPQVYTLPPS RDELTKNQVS LTCLVKGFYP SDIAVEWESN GQPENNYKTT PPVLDSDGSF FLYSKLTVDK SRWQQGNVFS CSVMHEALHN HYTQKSLSLS PG (Light chain) EIVLTQSPAT LSLSPGERAT LSCRASQSVS SYLAWYQQKP GQAPRLLIYD ASNRATGIPA RFSGSGSGTD FTLTISSLEP EDFAVYYCQH RSNWPPTFGG GTKVEIKRTV AAPSVFIFPP SDEQLKSGTA SVVCLLNNFY PREAKVQWKV DNALQSGNSQ ESVTEQDSKD STYSLSSTLT LSKADYEKHK VYACEVTHQG LSSPVTKSFN RGEC (Disulfide bridge: H22-H96, H150-H206, H226-L214, H232-H'232, H235-H'235, H267-H327, H373-H431, H'22-H'96, H'150-H'206, H'226-L'214, H'267-H'327, H'267-H'327, H'373-H'431, L23-L88, L134-L194, L'23-L'88, L'134-L'194)

Efficacy
Antineoplastic, Immunomodulator, Delta-like 4 (DLL4) antibody

Targets
DLL4

Pathways of the targets
Notch signaling pathway (hsa04330)

Classification
Target-based classification of drugs > Not elsewhere classified > Environmental information processing > Notch signaling > DLL4

Cross-references
CAS: 1192578-27-0
PubChem: 172232553
